# PSENEN mutation
KEGG variant 55851v1, Homo sapiens
Type: Loss of function
Gene: PSENEN  presenilin enhancer, gamma-secretase subunit

[Variations]
* mutations; OmimVar: 607632

[Networks]
* NOTCH signaling (nt06511)

[Diseases]
* Acne inversa (H00681)

[References]
* Wang B et al. Gamma-secretase gene mutations in familial acne inversa. Science 330:1065 (2010) PMID:20929727
